Level of organisation: Cellular
Component: object Lipid bilayer of wall of lysosome (FMA:67514), action functional change
Upstream events: Inhibition, Phospholipase A
Downstream events: Occurrence, Cytoplasmic vacuolization (hepatocyte); Occurrence, Ballooning degeneration (hepatocyte); Occurrence, Cytoplasmic vacuolization (Bile duct cell); Occurrence, Cytoplasmic vacuolization (kupffer cell)

Name: Damage, Lipid bilayer
Key event 829, AOP-Wiki

Part of:
- Phospholipase A2 (LPLA2) inhibitors leading to hepatotoxicity (AOP 130, as key event)